5'-Deoxy-5'-fluoroadenosine (cpd21012) in ModelSEED biochemistry

formula C10H12FN5O3, charge 0, mass 269.0; SMILES Nc1ncnc2c1ncn2[C@@H]1O[C@H](CF)[C@@H](O)[C@H]1O; InChIKey QPVLKMICBYRPSX-KQYNXXCUSA-N

Synonyms: 5'-fluoro-5'-deoxyadenosine; 6-amino-9-(5-deoxy-5-fluoro-beta-D-ribofuranosyl)-9H-purine; 9-(5-deoxy-5-fluoro-beta-D-ribofuranosyl)-9H-purin-6-amine

KEGG C19766; MetaCyc CPD-5923; ChEBI 12060

Formed in:
- S-Adenosyl-L-methionine + F- <=> L-Methionine + 5'-Deoxy-5'-fluoroadenosine (rxn16481, EC 2.5.1.63)
Consumed in:
- Phosphate + 5'-Deoxy-5'-fluoroadenosine <=> Adenine + 5-fluoro-5-deoxy-D-ribose-1-phosphate (rxn22093, EC 2.4.2.1)